Mycotoxin biosynthesis in Fusarium oxysporum f. sp. lycopersici (strain 4287 / CBS 123668 / FGSC 9935 / NRRL 34936) (Fusarium vascular wilt of tomato)

Class: Mycotoxin biosynthesis

Member: Reducing polyketide synthase FUB1, gene FUB1, UniProt A0A0D2YG10, EC 2.3.1.-
  Function: Reducing polyketide synthase; part of the gene cluster that mediates the biosynthesis of fusaric acid, a mycotoxin with low to moderate toxicity to animals and humans, but with high phytotoxic properties (PubMed:25372119). FUB1 generates the triketide trans-2-hexenoic acid from 3 malonyl-CoA units which is further released by the hydrolase FUB4 (By similarity). L-aspartate is suggested as fusaric acid amino acid precursor that is activated and further processed to O-acetyl-L-homoserine (OAH) by cluster enzymes aspartate kinase FUB3 and homoserine O-acetyltransferase FUB5, as well as enzymes of the primary metabolism. On the other hand, the polyketide synthase (PKS) FUB1 generates the triketide trans-2-hexenoic acid which is released by the hydrolase FUB4 and reduced by FUB8 to yield trans-2-hexenal. FUB6 acts as a strict ene-reductase that catalyzes ene-reduction of trans-2-hexenal to n-hexanal using NADPH but not NADH. FUB7 then acts as a PLP-dependent enzyme catalyzing C-C bond formation to convert n-hexanal into tetrahydrofusaric acid in the presence of O-acetyl-L-homoserine (OAH) produced by FUB5. The product of FUB7 is epimerized at C-5, presumably through facile tautomerization between the imine tautomer and the enamine tautomer. Finally, FUB9 is an FMN-dependent oxidase catalyzing dehydrogenative aromatization of the enamine tautomer of tetrahydrofusaric acid to yield fusaric acid (By similarity).
  Evidence for the pathway: experimental (PMID:25372119)
Member: Aspartate kinase FUB3, gene FUB3, UniProt A0A0D2YG09, EC 2.7.2.4
  L-aspartate + ATP = 4-phospho-L-aspartate + ADP [RHEA:23776] PMID:25372119
  Evidence for the pathway: experimental (PMID:25372119)
Member: Hydrolase FUB4, gene FUB4, UniProt A0A0D2YG06, EC 3.1.-.-
  Function: Hydrolase; part of the gene cluster that mediates the biosynthesis of fusaric acid, a mycotoxin with low to moderate toxicity to animals and humans, but with high phytotoxic properties (PubMed:25372119). FUB4 releases the triketide trans-2-hexenoic acid from the polyketide synthase FUB1 (By similarity). L-aspartate is suggested as fusaric acid amino acid precursor that is activated and further processed to O-acetyl-L-homoserine (OAH) by cluster enzymes aspartate kinase FUB3 and homoserine O-acetyltransferase FUB5, as well as enzymes of the primary metabolism. On the other hand, the polyketide synthase (PKS) FUB1 generates the triketide trans-2-hexenoic acid which is released by the hydrolase FUB4 and reduced by FUB8 to yield trans-2-hexenal. FUB6 acts as a strict ene-reductase that catalyzes ene-reduction of trans-2-hexenal to n-hexanal using NADPH but not NADH. FUB7 then acts as a PLP-dependent enzyme catalyzing C-C bond formation to convert n-hexanal into tetrahydrofusaric acid in the presence of O-acetyl-L-homoserine (OAH) produced by FUB5. The product of FUB7 is epimerized at C-5, presumably through facile tautomerization between the imine tautomer and the enamine tautomer. Finally, FUB9 is an FMN-dependent oxidase catalyzing dehydrogenative aromatization of the enamine tautomer of tetrahydrofusaric acid to yield fusaric acid (By similarity).
  Evidence for the pathway: experimental (PMID:25372119)
Member: Homoserine O-acetyltransferase FUB5, gene FUB5, UniProt A0A0D2YG05, EC 2.3.1.31
  L-homoserine + acetyl-CoA = O-acetyl-L-homoserine + CoA [RHEA:13701] PMID:25372119
  Evidence for the pathway: experimental (PMID:25372119)
Member: Ene-reductase FUB6, gene FUB6, UniProt A0A0D2YG03, EC 1.-.-.-
  Function: Dehydrogenase; part of the gene cluster that mediates the biosynthesis of fusaric acid, a mycotoxin with low to moderate toxicity to animals and humans, but with high phytotoxic properties (PubMed:25372119). Within the pathway, FUB6 acts as a strict ene-reductase that catalyzes ene-reduction of trans-2-hexenal to n-hexanal using NADPH but not NADH. Does not possess any aldehyde reductase activity and does not form n-hexanol nor trans-2-hexenol. Other alpha/beta-unsaturated aldehydes, such as crotonaldehyde and cinnamaldehyde, are also substrates for FUB6, but the catalytic efficiencies are more than 10-fold lower than that for trans-2-hexenal. Can only reduce activated C=C double bonds, as the trans-2-hexenol and trans-2-hexenoic acid are not substrates for FUB6 (By similarity). L-aspartate is suggested as fusaric acid amino acid precursor that is activated and further processed to O-acetyl-L-homoserine (OAH) by cluster enzymes aspartate kinase FUB3 and homoserine O-acetyltransferase FUB5, as well as enzymes of the primary metabolism. On the other hand, the polyketide synthase (PKS) FUB1 generates the triketide trans-2-hexenoic acid which is released by the hydrolase FUB4 and reduced by FUB8 to yield trans-2-hexenal. FUB6 acts as a strict ene-reductase that catalyzes ene-reduction of trans-2-hexenal to n-hexanal using NADPH but not NADH. FUB7 then acts as a PLP-dependent enzyme catalyzing C-C bond formation to convert n-hexanal into tetrahydrofusaric acid in the presence of O-acetyl-L-homoserine (OAH) produced by FUB5. The product of FUB7 is epimerized at C-5, presumably through facile tautomerization between the imine tautomer and the enamine tautomer. Finally, FUB9 is an FMN-dependent oxidase catalyzing dehydrogenative aromatization of the enamine tautomer of tetrahydrofusaric acid to yield fusaric acid (By similarity).
  Evidence for the pathway: experimental (PMID:25372119)
Member: Sulfhydrylase FUB7, gene FUB7, UniProt A0A0D2YG02, EC 2.5.1.-
  Cofactors: pyridoxal 5'-phosphate
  Function: Sulfhydrylase; part of the gene cluster that mediates the biosynthesis of fusaric acid, a mycotoxin with low to moderate toxicity to animals and humans, but with high phytotoxic properties (PubMed:25372119). Within the pathway, FUB7 acts as a PLP-dependent enzyme catalyzing C-C bond formation and converts n-hexanal into tetrahydrofusaric acid in the presence of O-acetyl-L-homoserine (OAH) produced by FUB5. FUB7 first generates a vinylglycine intermediate (ketimine form) from OAH, which then undergoes conjugate addition by attack from the enolate tautomer of n-hexanal to give an enamine adduct. Protonation at C-beta (where deuterium is incorporated) followed by quinonoid formation and protonation at C-alpha (where the second deuterium is incorporated) yields the final external aldimine adduct. Offloading the product and regeneration of the internal aldimine set the enzyme ready for another catalytic cycle. Released (2S)-2-amino-5-formylnonanoic acid can undergo intramolecular cyclization and dehydration to afford tetrahydrofusaric acid. O-Succinyl-L-homoserine can also serve as the amino acid donor, albeit with much lower efficiency. Other O-substituted homoserines or S-substituted homocysteines/methionines are not substrates for FUB7 (By similarity). L-aspartate is suggested as fusaric acid amino acid precursor that is activated and further processed to O-acetyl-L-homoserine (OAH) by cluster enzymes aspartate kinase FUB3 and homoserine O-acetyltransferase FUB5, as well as enzymes of the primary metabolism. On the other hand, the polyketide synthase (PKS) FUB1 generates the triketide trans-2-hexenoic acid which is released by the hydrolase FUB4 and reduced by FUB8 to yield trans-2-hexenal. FUB6 acts as a strict ene-reductase that catalyzes ene-reduction of trans-2-hexenal to n-hexanal using NADPH but not NADH. FUB7 then acts as a PLP-dependent enzyme catalyzing C-C bond formation to convert n-hexanal into tetrahydrofusaric acid in the presence of O-acetyl-L-homoserine (OAH) produced by FUB5. The product of FUB7 is epimerized at C-5, presumably through facile tautomerization between the imine tautomer and the enamine tautomer. Finally, FUB9 is an FMN-dependent oxidase catalyzing dehydrogenative aromatization of the enamine tautomer of tetrahydrofusaric acid to yield fusaric acid (By similarity).
  Evidence for the pathway: experimental (PMID:25372119)
Member: Adenylate-forming reductase FUB8, gene FUB8, UniProt A0A0D2YG01, EC 1.2.1.-
  Function: Non-canonical non-ribosomal peptide synthetase; part of the gene cluster that mediates the biosynthesis of fusaric acid, a mycotoxin with low to moderate toxicity to animals and humans, but with high phytotoxic properties (PubMed:25372119). Within the pathway, FUB8 catalyzes the reduction of the triketide precursor trans-2-hexenoic acid synthesized by FUB1 and FUB4. FUB8 is shown to be highly specific to trans-2-hexenoic acid in terms of both chain length and functional groups. Reduction of the saturated substrate analog n-hexanoic acid is 10-fold slower, and neither the 2-carbon shorter crotonoic acid or the 2-carbon longer trans-2-octenoic acid is a good substrate for FUB8 (By similarity). L-aspartate is suggested as fusaric acid amino acid precursor that is activated and further processed to O-acetyl-L-homoserine (OAH) by cluster enzymes aspartate kinase FUB3 and homoserine O-acetyltransferase FUB5, as well as enzymes of the primary metabolism. On the other hand, the polyketide synthase (PKS) FUB1 generates the triketide trans-2-hexenoic acid which is released by the hydrolase FUB4 and reduced by FUB8 to yield trans-2-hexenal. FUB6 acts as a strict ene-reductase that catalyzes ene-reduction of trans-2-hexenal to n-hexanal using NADPH but not NADH. FUB7 then acts as a PLP-dependent enzyme catalyzing C-C bond formation to convert n-hexanal into tetrahydrofusaric acid in the presence of O-acetyl-L-homoserine (OAH) produced by FUB5. The product of FUB7 is epimerized at C-5, presumably through facile tautomerization between the imine tautomer and the enamine tautomer. Finally, FUB9 is an FMN-dependent oxidase catalyzing dehydrogenative aromatization of the enamine tautomer of tetrahydrofusaric acid to yield fusaric acid (By similarity).
  Evidence for the pathway: experimental (PMID:25372119)
Member: Oxidase FUB9, gene FUB8, UniProt A0A0D2YG00, EC 1.-.-.-
  Cofactors: FMN
  Function: Oxidase; part of the gene cluster that mediates the biosynthesis of fusaric acid, a mycotoxin with low to moderate toxicity to animals and humans, but with high phytotoxic properties (PubMed:25372119). FUB9 is an FMN-dependent oxidase catalyzing dehydrogenative aromatization of the enamine tautomer of tetrahydrofusaric acid to yield fusaric acid. Neither 2-cyclohexene-1-carboxylate (2-CHA), nor 3-cyclohexene-1-carboxylate (3-CHA) are substrates for FUB9 (By similarity). L-aspartate is suggested as fusaric acid amino acid precursor that is activated and further processed to O-acetyl-L-homoserine (OAH) by cluster enzymes aspartate kinase FUB3 and homoserine O-acetyltransferase FUB5, as well as enzymes of the primary metabolism. On the other hand, the polyketide synthase (PKS) FUB1 generates the triketide trans-2-hexenoic acid which is released by the hydrolase FUB4 and reduced by FUB8 to yield trans-2-hexenal. FUB6 acts as a strict ene-reductase that catalyzes ene-reduction of trans-2-hexenal to n-hexanal using NADPH but not NADH. FUB7 then acts as a PLP-dependent enzyme catalyzing C-C bond formation to convert n-hexanal into tetrahydrofusaric acid in the presence of O-acetyl-L-homoserine (OAH) produced by FUB5. The product of FUB7 is epimerized at C-5, presumably through facile tautomerization between the imine tautomer and the enamine tautomer. Finally, FUB9 is an FMN-dependent oxidase catalyzing dehydrogenative aromatization of the enamine tautomer of tetrahydrofusaric acid to yield fusaric acid (By similarity).
  Evidence for the pathway: experimental (PMID:25372119)
